glutamate degradation III (via 4-aminobutyrate)

Organism: Homo sapiens
Source: HumanCyc (Pathway Commons 12) GLUDEG-I-PWY

Steps in order:

1. L-glutamate + H+ → CO2 + 4-aminobutanoate
glt + H+ -> 4-aminobutanoate + CO2
Compartment: cytosol
Catalyst: GAD-65 with cofactor pyridoxal-P | glutamate decarboxylase kDa | GAD-67 (GAD1) | GAD-65 (GAD2) | GAD-67 with cofactor pyridoxal-P (EC 4.1.1.15)
Where:
  GAD-65 = complex of 2 GAD-65 (GAD2)
  GAD-67 = complex of 2 GAD-67 (GAD1)
Evidence (PubMed): 10673368
Next: step 2

2. 2-oxoglutarate + 4-aminobutanoate → L-glutamate + succinate semialdehyde
4-aminobutanoate + 2-oxoglutarate -> succinate semialdehyde + glt
Compartment: cytosol
Catalyst: GABA-T (ABAT) [mitochondrial matrix] | GABA-T with cofactor pyridoxal-P; inhibited by vigabatrin (EC 2.6.1.19)
Where:
  GABA-T = complex of 2 GABA-T (ABAT)
Evidence (PubMed): 7851425
Next: step 3

3. succinate semialdehyde + NAD+ + H2O → succinate + NADH + 2 H+
succinate semialdehyde + H2O + NAD+ -> NADH + 2 H+ + succinate
Compartment: cytosol
Catalyst: NAD-dependent succinate semialdehyde dehydrogenase; activated by glutarate semialdehyde; inhibited by disulfiram; inhibited by Cu2+; inhibited by Hg2+; inhibited by 4-hydroxybenzaldehyde; inhibited by Cd2+; inhibited by Zn2+; inhibited by Cr3+; inhibited by 3-hydroxybenzaldehyde | Succinate-semialdehyde dehydrogenase, mitochondrial (ALDH5A1) [mitochondrion] (EC 1.2.1.24)
Where:
  NAD-dependent succinate semialdehyde dehydrogenase = complex of 4 Succinate-semialdehyde dehydrogenase, mitochondrial (ALDH5A1)
  Hg2+ = mercury(2+)
  Cr3+ = chromium(3+)
Evidence (PubMed): 3190233, 1426531

Participating genes (5): ABAT, ALDH5A1, GAD1, GAD2, glutamate decarboxylase kDa